Trehalose degradation in Salmonella gallinarum (strain 287/91 / NCTC 13346)

Class: Glycan degradation

Sub-pathway: D-glucose from alpha,alpha-trehalose
Step 1 of 1: Cytoplasmic trehalase, gene treF (SG3834), UniProt B5RGS3, EC 3.2.1.28
  alpha,alpha-trehalose + H2O = alpha-D-glucose + beta-D-glucose [RHEA:32675]
  Location: Cytoplasm
  Function: Hydrolyzes trehalose to glucose. Could be involved, in cells returning to low osmolarity conditions, in the utilization of the accumulated cytoplasmic trehalose, which was synthesized in response to high osmolarity.
  Evidence for the pathway: by sequence model
